RTF2 (chromosome 20 open reading frame 43)
Signalling relations curated in SPIKE. Organism: Homo sapiens.

- Interacts with: WRAP73 (Y2H) [PMID 17145710]